EC 2.6.3.1: oximinotransferase (BRENDA)
Reaction: Pyruvate oxime + acetone = pyruvate + acetone oxime
Class: Transferases > Transferring nitrogenous groups > Oximinotransferases
Synonyms: oximase, pyruvate-acetone oximinotransferase, transoximase, transoximinase

Protein:
- China 122 x Japan 122 strain; Bombyx mori 122 [Yamafuji 1953b]
- P21 strain; Bombyx mori P21 [Yamafuji 1953a]
- P22 strain; Bombyx mori P22 [Yamafuji 1953a, Yamafuji 1953b]
- mouse; Mus musculus [Yamafuji 1956]
- ox; Bos taurus [Yamafuji 1956]
- silkworm; Bombyx mori [Yamafuji 1956]
- silkworm; B. mori x B. mandarina strain; China 122 x Japan 122 strain; P22 strain; Bombyx mori [Yamafuji 1953b]
- silkworm; P21 strain; P22 strain; Bombyx mori [Yamafuji 1953a]

Natural substrates and products:
- D-glucose oxime + pyruvate -> pyruvic oxime + D-glucose; Mus musculus, Bos taurus, Bombyx mori [Yamafuji 1956]

Substrates and products:
- pyruvate oxime + acetaldehyde -> pyruvate + acetaldoxime; Bombyx mori, Bombyx mori P22, Bombyx mori P21 [Yamafuji 1953a]
- pyruvate oxime + acetone -> pyruvate + acetoxime; Bombyx mori, Bombyx mori 122, Bombyx mori P22 [Yamafuji 1953b]
- pyruvate oxime + acetone -> pyruvate + acetoxime (amount of product formed is greater in a mixture of acetone and acetaldehyde than in the single acceptor solutions); Bombyx mori, Bombyx mori P22, Bombyx mori P21 [Yamafuji 1953a]
- pyruvic oxime + 2-oxoglutarate -> ketoglutaric oxime + pyruvate; Bombyx mori, Bombyx mori 122, Bombyx mori P22, Mus musculus, Bos taurus [Yamafuji 1953b, Yamafuji 1956]

Metals and ions:
- K+ (stimulation); Bombyx mori [Yamafuji 1953a]
- Na+ (stimulation); Bombyx mori [Yamafuji 1953a]
- NH4+ (stimulation); Bombyx mori [Yamafuji 1953a]

Inhibitors (-):
- toluol (retards enzymatic activity); Bombyx mori [Yamafuji 1953a]

Source tissue:
- larva; Bombyx mori [Yamafuji 1953a]
- liver; Mus musculus, Bos taurus [Yamafuji 1956]
- pupa; Bombyx mori [Yamafuji 1953a]

pH optimum:
- 5.6; Bombyx mori [Yamafuji 1953a]
- 6.6-6.9; Mus musculus [Yamafuji 1956]

Temperature optimum:
- 37 °C (assay at); Bombyx mori [Yamafuji 1953a, Yamafuji 1953b]

Thermal stability:
- 90 °C (5 min, complete loss of activity); Bombyx mori [Yamafuji 1953a]

References:
[Yamafuji 1953a] Yamafuji, K.; Omura, H.; Miura, M. On the transoximase (1953), Enzymologia, 16, 75-80.
[Yamafuji 1953b] Yamafuji, K.; Eto, M. Chromatographic study of transoximase (1953), Enzymologia, 16, 247-255.
[Yamafuji 1956] Yamafuji, K.; Shimamura, M.; Omura, H. Measurement of transoximase action (1956), Enzymologia, 17, 359-362.